# Acetolactate synthase II complex
Organism: Escherichia coli K-12
Complex Portal accession: CPX-3570
Also called: IlvGM complex; AHA II complex; Acetohydroxyacid synthase II complex
Assembly: Heterotetramer

Catalyzes the first step that is common to the biosynthesis of branched-chain amino acids. The reaction involves the irreversible decarboxylation of pyruvate to a bound hydroxyethyl group that then condenses with either a second pyruvate molecule to form 2-acetolactate as the first step in the biosynthesis of valine and leucine or with 2-ketobutyrate to form 2-aceto-2-hydroxybutyrate as the initial step in the biosynthesis of isoleucine. The AHAS I (CPX-3573) and AHAS III (CPX-3575) complexes are both sensitive to feedback inhibition by valine, whereas the AHAS II complex is not, enabling bacteria expressing this complex to grow in valine-rich conditions.

Properties: FAD appears to be required to maintain the geometry of the active sites in the central beta‐domain of the ilvG molecule.

Gene Ontology: branched-chain amino acid biosynthetic process (GO:0009082); acetolactate synthase complex (GO:0005948); acetolactate synthase activity (GO:0003984)

Components:
1. magnesium(2+) (CHEBI:18420)
2. FAD(3-) (CHEBI:57692)
3. thiamine(1+) diphosphate(3-) (CHEBI:58937)
4. ilvM (Acetolactate synthase isozyme 2 small subunit, UniProt P0ADG1), 2 copies
5. ilvG (Acetolactate synthase isozyme 2 large subunit, UniProt P0DP90), 2 copies

Comment: ilvG is not commonly expressed in Escherichia coli K12 due to a frameshift that disturbs the ilvG reading frame, however, occasionally the ilv02096 mutation of a 2 bp insertion exists (as shown in PMID:9581571) which causes a frameshift that restores the open reading frame, permitting the expression of this protein.
EC: 2.2.1.6
Evidence: physical interaction evidence used in manual assertion (ECO:0000353); intact:EBI-20586126
References: PMID 9581571